CNRIP1: innate immunity interactions
Curated in InnateDB. Organism: Homo sapiens.

ZFP41 interacts with CNRIP1 (physical association). anti tag coimmunoprecipitation, epithelial cell, embryonic kidney cell line, PMID 26186194